Glycogen Synthase Kinase-3 in Insulin and Wnt Signalling : a Double-edged Sword?
Glycogen Synthase Kinase-3 in Insulin and Wnt Signalling : a Double-edged Sword?. S. Patel, et al. Biochem Soc Trans. ;32(Pt 5):803-808. PMC4485494, F2

The binding of insulin to its cell surface receptor triggers the recruitment and activation of PI3K. At the plasma membrane, PI3K stimulates the formation of phosphatidylinositol-3,4,5trisphosphate (PtdIns (3,4,5)P3) which triggers the colocalisation of phosphoinositide dependent kinase 1 (PDK1) and PKB allowing PDK1 to activate PKB. Upon activation, PKB phosphorylates and inactivates GSK-3 resulting in the dephosphorylation of glycogen synthase and eIF2B, two substrates of GSK-3 that control the rates of glycogen metabolism and protein synthesis respectively.
